DLAT: innate immunity interactions
Curated in InnateDB. Organism: Homo sapiens.

- ADRB2 physically associates with DLAT (physical association). affinity chromatography technology, epithelial cell, embryonic kidney cell line, PMID 23798571